Mechanisms by which gut microbiota regulate host tryptophan metabolism
Gut microbiota-regulated tryptophan metabolism in breast cancer: mechanisms and therapeutic perspectives. Jiaxi Yan, et al. Front Oncol. 2026 Feb 25;16(NA). PMC12975455, F2

Mechanisms by which gut microbiota regulate host tryptophan metabolism. (A) Substrate Competition and Metabolic Diversion: Gut microbiota competes with the host for dietary Trp, converting it into various metabolites. This process can be modulated by diet to promote the production of beneficial anti-inflammatory metabolites; (B) Local Signaling and Homeostasis: Trp metabolites derived from the microbiota activate the AhR signaling pathway. This enhances intestinal barrier function and exerts local anti-inflammatory effects; (C) Remote influence, regulation of immunity: These metabolites regulate the functions of immune cells through pathways such as AhR, affecting the overall immune balance and antitumor immunity. Their effects are environment-dependent; (D) Remote influence, acting on the liver: The metabolites of the microbiota affect the liver through the bloodstream, and are associated with liver inflammation, fibrosis, and drug metabolism

Automatic matches of the figure's words to Homo sapiens gene names (unchecked): MTCO2P12, IL6, TNF, IL22, AHR, CD8A, CD8B
